Caption: (A) FGF2 binds to EBs and facilitates attachment and internalization through cell surface HSPG and FGFR. Both early (45 min pi, C. trachomatis replication independent) and late (10 hpi, C. trachomatis replication dependent) Erk1/2 activation induce fgf2 transcription, resulting in an increase of all FGF2 isoforms. Subsequent intracellular replication of C. trachomatis activates host cell proteases that lead to the processing and/or loss of the HMW FGF2 isoforms and increased amounts of the 16 and 18 kDa isoforms. Upon host cell lysis, EBs, along with the 16 and 18 kDa FGF2 isoforms, are released. Released FGF2 binds to EBs and serves as a bridging molecule to enhance subsequent rounds of C. trachomatis binding and entry. This positive feedback loop between C. trachomatis and FGF2 may enhance the efficiency and spread of subsequent rounds of infection. (B) L2-FGF2 binding may involve synergistic interactions with OmcB-HSPG interactions. (C) The HSPG-binding domain of OmcB of serovar E is non-functional.
Paper: Chlamydia trachomatis Co-opts the FGF2 Signaling Pathway to Enhance Infection. Jung Hwa Kim, et al. PLoS Pathog. 2011 Oct;7(10):e1002285. PMC3188521, F11
Pathway figure: Chlamydia trachomatis Co-opts the FGF2 Signaling Pathway to Enhance Infection
